EC 3.4.11.1: leucyl aminopeptidase (BRENDA) (part 8 of 19)
Reaction: release of an N-terminal amino acid, Xaa-/-Yaa-, in which Xaa is preferably Leu, but may be other amino acids including Pro although not Arg or Lys, and Yaa may be Pro. Amino acid amides and methyl esters are also readily hydrolysed, but rates on arylamides are exceedingly low

Inhibitors (-) (continued):
- Isocaproic acid; Bos taurus, Sus scrofa [Delange 1971, Ledeme 1981]
- L-alanine; Lactobacillus acidophilus [Machuga 1984]
- L-asparagine; Lactobacillus acidophilus [Machuga 1984]
- L-glutamine; Setaria cervi [Pokharel 2008]
- L-leucine; Setaria cervi [Pokharel 2008]
- L-leucine (competitive); Bos taurus, Sus scrofa, Lactobacillus acidophilus [Delange 1971, Machuga 1984]
- L-Leucinol; Bos taurus, Sus scrofa [Delange 1971]
- L-Leucinol (non-tight-binding, competitive inhibitor); Leishmania amazonensis, Leishmania donovani, Leishmania major [Morty 2002]
- L-Leucyl ethyl ester; Lactobacillus acidophilus [Machuga 1984]
- L-leucylthiol; Bos taurus, Sus scrofa [Ogata 1996, Straeter 2004a]
- L-lysine; Lactobacillus acidophilus [Machuga 1984]
- L-tyrosine; Lactobacillus acidophilus [Machuga 1984]
- L-valine; Lactobacillus acidophilus [Machuga 1984]
- Leu (41.5% activity at 1 mM); Eisenia fetida [Chen 2011]
- Leu-Gly (inhibits the activity of the Mn2+-Zn2+-enzyme with substrate Cys-Gly competitively); Bos taurus [Cappiello 2006]
- leucinal; Bos taurus, Sus scrofa [Ogata 1996, Straeter 2004a]
- Leucine aldehyde; Sus scrofa [Andersson 1985]
- leucine hydroxymate; Schistosoma mansoni [Xu 1990]
- leucine phosphonic acid; Bos taurus, Sus scrofa [Ogata 1996, Straeter 2004a]
- leucinethiol; Mus musculus [Abe 2006]
- leupeptin (0.01 mg/ml, 12% inhibition); Schizosaccharomyces pombe [Herrera-Camacho 2007]
- methyl 3-amino-4-(L-arginylamino)benzoate; Homo sapiens [Papakyriakou 2015]
- methyl 3-amino-4-(L-leucylamino)benzoate; Homo sapiens [Papakyriakou 2015]
- methyl 3-amino-4-(L-norleucylamino)benzoate; Homo sapiens [Papakyriakou 2015]
- methyl 3-amino-4-(L-tyrosylamino)benzoate; Homo sapiens [Papakyriakou 2015]
- methyl 3-amino-4-[[(2S)-2-amino-4-phenylbutanoyl]amino]benzoate; Homo sapiens [Papakyriakou 2015]
- methyl 4-amino-3-(L-arginylamino)benzoate; Homo sapiens [Papakyriakou 2015]
- methyl 4-amino-3-(L-norleucylamino)benzoate; Homo sapiens [Papakyriakou 2015]
- methyl 4-amino-3-(L-tyrosylamino)benzoate; Homo sapiens [Papakyriakou 2015]
- methyl 4-amino-3-[[(2S)-2-amino-4-(4-hydroxyphenyl)butanoyl]amino]benzoate; Homo sapiens [Papakyriakou 2015]
- methyl N-(3,4-diaminobenzoyl)-L-tyrosinate; Homo sapiens [Papakyriakou 2015]
- methyl N-(3-amino-4-[[(2S)-2-amino-4-phenylbutanoyl]amino]benzoyl)-L-tyrosinate; Homo sapiens [Papakyriakou 2015]
- methyl N-(4-amino-3-[[(2S)-2-amino-4-phenylbutanoyl]amino]benzoyl)-L-tyrosinate; Homo sapiens [Papakyriakou 2015]
- methyl N-[3-amino-4-(L-arginylamino)benzoyl]-L-tyrosinate; Homo sapiens [Papakyriakou 2015]
- methyl N-[3-amino-4-(L-norleucylamino)benzoyl]-L-tyrosinate; Homo sapiens [Papakyriakou 2015]
- methyl N-[3-amino-4-(L-tyrosylamino)benzoyl]-L-tyrosinate; Homo sapiens [Papakyriakou 2015]
- methyl N-[3-amino-4-[(O-benzyl-L-tyrosyl)amino]benzoyl]-L-tyrosinate; Homo sapiens [Papakyriakou 2015]
- methyl N-[4-amino-3-(D-norleucylamino)benzoyl]-D-tyrosinate; Homo sapiens [Papakyriakou 2015]
- methyl N-[4-amino-3-(L-arginylamino)benzoyl]-D-tyrosinate; Homo sapiens [Papakyriakou 2015]
- methyl N-[4-amino-3-(L-tyrosylamino)benzoyl]-L-threoninate; Homo sapiens [Papakyriakou 2015]
- methyl N-[4-amino-3-(L-tyrosylamino)benzoyl]-L-tyrosinate; Homo sapiens [Papakyriakou 2015]
- methyl N2-(3,4-diaminobenzoyl)-L-argininate; Homo sapiens [Papakyriakou 2015]
- methyl N2-(3,4-diaminobenzoyl)-L-lysinate; Homo sapiens [Papakyriakou 2015]
- methyl N2-(3-amino-4-[[(2S)-2-amino-4-phenylbutanoyl]amino]benzoyl)-L-argininate; Homo sapiens [Papakyriakou 2015]
- methyl N2-(4-amino-3-[[(2S)-2-amino-4-(4-hydroxyphenyl)butanoyl]amino]benzoyl)-L-lysinate; Homo sapiens [Papakyriakou 2015]
- methyl N2-(4-amino-3-[[(2S)-2-amino-4-phenylbutanoyl]amino]benzoyl)-L-lysinate; Homo sapiens [Papakyriakou 2015]
- methyl N2-[3-amino-4-(L-arginylamino)benzoyl]-L-lysinate; Homo sapiens [Papakyriakou 2015]
- methyl N2-[3-amino-4-(L-norleucylamino)benzoyl]-L-lysinate; Homo sapiens [Papakyriakou 2015]
- methyl N2-[3-amino-4-(L-tyrosylamino)benzoyl]-L-lysinate; Homo sapiens [Papakyriakou 2015]
- methyl N2-[4-amino-3-([(2S)-2-amino-4-[4-(benzyloxy)phenyl]butanoyl]amino)benzoyl]-L-lysinate; Homo sapiens [Papakyriakou 2015]
- methyl N2-[4-amino-3-(L-arginylamino)benzoyl]-L-lysinate; Homo sapiens [Papakyriakou 2015]
- methyl N2-[4-amino-3-(L-leucylamino)benzoyl]-L-lysinate; Homo sapiens [Papakyriakou 2015]
- methyl N2-[4-amino-3-(L-norleucylamino)benzoyl]-D-argininate; Homo sapiens [Papakyriakou 2015]
- methyl N2-[4-amino-3-(L-norleucylamino)benzoyl]-L-lysinate; Homo sapiens [Papakyriakou 2015]
- Mg2+; Aspergillus oryzae, Aspergillus sojae [Nakadai 1973a, Nampoothiri 2005]
- Mg2+ (34% inhibition at 1 mM, 55% at 10 mM); Pseudoalteromonas telluritireducens [Zhang 2018a]
- Mg2+ (50% inhibition at 2 mM); Aspergillus oryzae [Nampoothiri 2005]
- Mg2+ (slight inhibition at 1 mM); Bacillus subtilis [Xi 2015]
- microginin FR1; Bos taurus [Kraft 2006]
- Mn2+; Aspergillus oryzae, Bacillus sp. (in: Bacteria), Aspergillus sojae [Nakadai 1973a, Lee 1998, Nampoothiri 2005]
- Mn2+ (0.5 mM, around 50% inhibition); Pyrococcus horikoshii [Dura 2005]
- Mn2+ (19% inhibition at 1 mM, 53% at 10 mM); Pseudoalteromonas telluritireducens [Zhang 2018a]
- Mn2+ (60% inhibition at 2 mM); Aspergillus oryzae [Nampoothiri 2005]
- Mn2+ (activates at 0.1-1.0 mM, inhibitory at 1.0-10 mM); Acanthamoeba castellanii [Lee 2015]
- Mn2+ (at concentrations higher than 0.1 mM); Streptomyces rimosus [Vitale 1986]
- Mn2+ (partially inactivated at 1 mM); Eisenia fetida [Chen 2011]
- Mn2+ (slight inhibition); Cannabis sativa [Arima 2000]
- Mn2+ (slight inhibition at 1 mM); Bacillus subtilis [Xi 2015]
- Mn2+ (slight inhibitory effect at 1 mM); Pagrus major [Wu 2008]
- N-(3,4-diaminobenzoyl)-L-tryptophan; Homo sapiens [Papakyriakou 2015]
- N-(3-amino-4-[[(2S)-2-amino-4-(4-hydroxyphenyl)butanoyl]amino]benzoyl)-L-tryptophan; Homo sapiens [Papakyriakou 2015]
- N-(3-amino-4-[[(2S)-2-amino-4-phenylbutanoyl]amino]benzoyl)-L-valine; Homo sapiens [Papakyriakou 2015]
- N-(4-amino-3-[[(2R)-2-amino-4-(4-hydroxyphenyl)butanoyl]amino]benzoyl)-L-tryptophan; Homo sapiens [Papakyriakou 2015]
- N-(Leucyl)-o-aminobenzenesulfonic acid; Bos taurus [Taylor 1982]
- N-(Leucyl)-o-aminobenzenesulfonic acid (similar derivatives); Bos taurus [Taylor 1981]
- N-[(1-hydroxy-3-methylbutyl)oxyphosphinyl]glycine dilithium salt; Sus scrofa [Grembecka 2003]
- N-[(2R,3R)-3-amino-2-hydroxy-4-phenylbutanoyl]-D-leucine; Plasmodium vivax [Rout 2016]
- N-[3-amino-4-(L-arginylamino)benzoyl]-L-tryptophan; Homo sapiens [Papakyriakou 2015]
- N-[3-amino-4-(L-norleucylamino)benzoyl]-L-tryptophan; Homo sapiens [Papakyriakou 2015]
- N-[3-amino-4-(L-norleucylamino)benzoyl]-L-valine; Homo sapiens [Papakyriakou 2015]
- N-[3-amino-4-(L-tyrosylamino)benzoyl]-L-tryptophan; Homo sapiens [Papakyriakou 2015]
- N-[4-amino-3-(D-norleucylamino)benzoyl]-L-valine; Homo sapiens [Papakyriakou 2015]
- N-[4-amino-3-(L-arginylamino)benzoyl]-L-tryptophan; Homo sapiens [Papakyriakou 2015]
- N-[4-amino-3-(L-arginylamino)benzoyl]-L-valine; Homo sapiens [Papakyriakou 2015]
- N-[4-amino-3-(L-norleucylamino)benzoyl]-L-tryptophan; Homo sapiens [Papakyriakou 2015]
- N-[4-amino-3-(L-tyrosylamino)benzoyl]-L-tryptophan; Homo sapiens [Papakyriakou 2015]
- N-[4-amino-3-(L-tyrosylamino)benzoyl]-L-valine; Homo sapiens [Papakyriakou 2015]
- N-bromosuccinimide; Aspergillus oryzae [Nakadai 1977]
- N-ethylmaleimide; Homo sapiens, Lactococcus lactis subsp. lactis [Kohno 1986, Ye 2011]
- N-ethylmaleimide (5 mM, 95% activity); Pseudomonas aeruginosa [Cahan 2001]
- N2-[4-amino-3-(L-leucylamino)benzoyl]-L-lysine; Homo sapiens [Papakyriakou 2015]
- N2-[4-amino-3-(L-phenylalanylamino)benzoyl]-L-lysine; Homo sapiens [Papakyriakou 2015]
- N2-[4-amino-3-(L-tyrosylamino)benzoyl]-L-lysine; Homo sapiens [Papakyriakou 2015]
- NaCl (more than 18%); Aspergillus oryzae [Nakadai 1973a, Nakadai 1973b, Nakadai 1973c]
- Ni2+; Aspergillus oryzae [Nakadai 1973a]
- Ni2+ (1 mM, 55% inhibition); Setaria cervi [Pokharel 2008]
- Ni2+ (92.5% inhibition at 1 mM); Bacillus subtilis [Xi 2015]
- Ni2+ (activates at 0.1-1.0 mM, inhibitory at 1.0-10 mM); Acanthamoeba castellanii [Lee 2015]
- Ni2+ (at concentrations higher than 0.1 mM); Streptomyces rimosus [Vitale 1986]
- nitrobestatin; Plasmodium falciparum [Stack 2007]
- nitrobestatin (95.1% inhibition at 0.133 mM); Encephalitozoon cuniculi [Millership 2002]
- o-phenanthroline; Rattus norvegicus [Jösch 2003]
- o-phenanthroline (10 mM, abolishes enzyme activity in presence or absence of Co2+); Plasmodium falciparum [Stack 2007]
- p-chloromercuribenzoate; Homo sapiens, Lactobacillus acidophilus, Sus scrofa [Kohno 1986, Machuga 1984, Ledeme 1981]
- p-Hydroxymercuriphenylsulfonate; Homo sapiens [Lauffart 1988, Gibson 1991]
- P2O4-; Bos taurus, Brassica sp., Oryctolagus cuniculus, Proteus vulgaris, Rattus norvegicus, Sus scrofa, trout [Appel 1974]
- Pb2+; Bos taurus, Sus scrofa, Brassica sp., Oryctolagus cuniculus, Proteus vulgaris, Rattus norvegicus, trout, Aspergillus oryzae [Delange 1971, Appel 1974, Nakadai 1973a, Nakadai 1973b, Nakadai 1973c, Light 1972]
- Pb2+ (0.1 mM, 84% loss of activity); Thermotoga maritima [Ratnayake 2003]
- Pb2+ (1 mM, 60% inhibition); Setaria cervi [Pokharel 2008]
- Pb2+ (2 mM: 5.9% activity in crude enzyme solution); Aspergillus oryzae [Lin 2010]
- pepstatin (83.4% residual activity at 0.15 mM); Pagrus major [Wu 2008]
- Phe (33.5% activity at 1 mM); Eisenia fetida [Chen 2011]
- phenylmethanesulfonyl fluoride (94.94% residual activity at 1 mM); Pagrus major [Wu 2008]
- phosphoramidon (1 mM, 25% inhibition); Pyrococcus horikoshii [Dura 2005]
- phosphoramidon (slight inhibition at 0.1 mM); Leishmania amazonensis, Leishmania donovani, Leishmania major [Morty 2002]
- PMSF; Burkholderia pseudomallei, Pseudoalteromonas telluritireducens, Schistosoma mansoni [Liew 2013, Zhang 2018a, Maggioli 2018]
- PMSF (slight inhibition); Bacillus subtilis [Xi 2015]
- puromycin; Gallus gallus, Streptomyces rimosus, Homo sapiens [Ichishima 1989, Vitale 1986, Kumagai 1991]
- puromycin (slight inhibition); Leishmania amazonensis, Leishmania donovani, Leishmania major [Morty 2002]
- purpurin (is isolated from the natural product library and inhibits adipocyte-derived leucine aminopeptidase and angiogenesis in a zebrafish model. Purpurin inhibits A-LAP activity in a non-competitive manner showing a strong selectivity toward A-LAP versus another member of M1 family of zinc metallopeptidase, aminopeptidase N (APN). Purpurin can be developed as an anti-angiogenic agent. Purpurin also causes a partial inhibition of extension of the intersegmental vessels (ISVs) from the dorsal aorta); Danio rerio [Park 2014]
- purpurin (is isolated from the natural product library and inhibits the proliferation of HUVECs in a dose-dependent manner with an IC50 value of 0.03 mM. The proliferation of other types of cells such as HeLa (cervical carcinoma) and C8161 (melanoma) is not significantly inhibited by purpurin at the same concentration range used for HUVEC. Purpurin selectively inhibits the proliferation of endothelial cells over the other types of mammalian cells. Purpurin does not significantly affect the viability of HUVEC up to 0.02 mM treatment. A marginal decrease in the HUVEC viability is observed between 0.04-0.06 mM, and the significant cytotoxicity is observed at over 0.08 mM treatment with purpurin. The treatment of purpurin does not significantly affect the expression level of A-LAP in HUVEC); Homo sapiens [Park 2014]
- SDS; Bacillus sp. (in: Bacteria) [Lee 1998]
- SH-; Bos taurus, Brassica sp., Oryctolagus cuniculus, Proteus vulgaris, Rattus norvegicus, Sus scrofa, trout [Appel 1974]
- siRNA; Mus musculus [Abe 2006]
- Sodium thioglycolate; Aspergillus oryzae [Nakadai 1973b, Nakadai 1973c]
- tetraethylene pentamine (1 mM, completely inhibited); Pseudomonas aeruginosa [Cahan 2001]
- Thr(OtBu)-Phe-Pro; Homo sapiens [Gibson 1991]
- trans-epoxy-succinyl-L-leucylamido(4-guanidino)butane (E64); Schistosoma mansoni [Maggioli 2018]
- Trp (40.7% activity at 1 mM); Eisenia fetida [Chen 2011]
- ubenimex (suppresses the enzyme activity in vivo in K562-LAP3 cells, detection method development and evaluation, overview); Homo sapiens [Wu 2019]
- UVB-light; Bos taurus [Stuart 1996]
- Zn2+; Bos taurus, Brassica sp., Oryctolagus cuniculus, Proteus vulgaris, Rattus norvegicus, Sus scrofa, trout, Aspergillus oryzae, Solanum lycopersicum, Lingulodinium polyedra, Fasciola hepatica, Homo sapiens, Aspergillus sojae, Schizosaccharomyces pombe, Vibrio cholerae [Appel 1974, Ledeme 1981, Nakadai 1973a, Hanson 1976, Gu 1999, Sankievicz 1999, Acosta 1998, Hattori 2000, Nampoothiri 2005, Herrera-Camacho 2007, Lutfullah 2009]
- Zn2+ (0.1 mM, 93% loss of activity); Thermotoga maritima [Ratnayake 2003]
- Zn2+ (0.5 mM, around 50% inhibition); Pyrococcus horikoshii [Dura 2005]
- Zn2+ (1 mM, 56% inhibition); Setaria cervi [Pokharel 2008]
- Zn2+ (1-10 mM Zn2+ plus Mg2+ reduce the enzymatic activity); Paragonimus westermani [Song 2008]
- Zn2+ (26% inhibition at 2 mM, 86% at 10 mM, and 95% at 20 mM); Aspergillus oryzae [Nampoothiri 2005]
- Zn2+ (activates at 0.1-1.0 mM, inhibitory at 1.0-10 mM); Acanthamoeba castellanii [Lee 2015]
- Zn2+ (at concentration of 1 mM, the enzyme is strongly inactivated by Zn2+ (35.1% residual activity)); Pagrus major [Wu 2008]
- Zn2+ (complete inhibition at 1.0 mM); Pseudoalteromonas telluritireducens [Zhang 2018a]
- Zn2+ (inhibitory at 10 mM, slightly activating at 1 mM); Leishmania amazonensis [Morty 2002]
- Zn2+ (partially inactivated at 1 mM); Eisenia fetida [Chen 2011]
- Zn2+ (slight inhibition at 1 mM); Bacillus subtilis [Xi 2015]
- Zn2+ (strong inhibition); Cannabis sativa [Arima 2000]
- zofenoprilat (competitive versus Leu-Gly with the Zn2+-Zn2+-enzyme, uncompetitive with the Mn2+-Zn2+-enzyme, binding structure analysis); Bos taurus [Cappiello 2006]

Ki:
- inhibition kinetics; Homo sapiens, Danio rerio [Park 2014]
- 0.0000008 mM for actinonin; Leishmania donovani [Morty 2002]
- 0.000001 mM for actinonin; Leishmania amazonensis [Morty 2002]
- 0.0000013 mM for amastatin; Bos taurus [Ogata 1996]
- 0.0000013 mM for amastatin (lens enzyme); Bos taurus [Straeter 2004b]
- 0.0000015 mM for bestatin; Phaseolus vulgaris [Walling 2004]
- 0.0000027 mM for nitrobestatin (inhibitory activity against recombinant enzyme); Plasmodium falciparum [Stack 2007]
- 0.0000029 mM for actinonin; Leishmania major [Morty 2002]
- 0.000003 mM for bestatin; Leishmania amazonensis [Morty 2002]
- 0.000025 mM for bestatin (inhibitory activity against recombinant enzyme); Plasmodium falciparum [Stack 2007]
- 0.000025 mM for bestatin (pH and temperature not specified in the publication); Plasmodium vivax [Rout 2016]
- 0.000025 mM for bestatin (recombinant enzyme); Plasmodium falciparum [Skinner-Adams 2007]
- 0.000044 mM for apstatin; Leishmania amazonensis [Morty 2002]
- 0.000065 mM for 2-[[(1-amino-3-methylbutyl)hydroxyphosphinyl]methyl]-4-methylpentanoic acid (pH 8.4, 25°C, 1:1 ratio of the 2 diastereomers); Sus scrofa [Grembecka 2003]
- 0.000066 mM for 2-[[(1-amino-4-phenylbutyl)hydroxyphosphinyl]methyl]-3-phenylpropionic acid (pH 8.4, 25°C); Sus scrofa [Grembecka 2003]
- 0.000067 mM for 2-[[(1-amino-4-phenylbutyl)hydroxyphosphinyl]methyl]-3-(4-hydroxyphenyl)propionic acid (pH 8.4, 25°C); Sus scrofa [Grembecka 2003]
- 0.000074 mM for 2-[[(1-amino-4-phenylbutyl)hydroxyphosphinyl]methyl]-4-methylpentanoic acid (pH 8.4, 25°C); Sus scrofa [Grembecka 2003]
- 0.00011 mM for 2-[[(1-amino-3-methylbutyl)hydroxyphosphinyl]methyl]-4-methylpentanoic acid (pH 8.4, 25°C, (R)-isomer); Sus scrofa [Grembecka 2003]
- 0.000138 mM for bestatin methyl ester (inhibitory activity against recombinant enzyme); Plasmodium falciparum [Stack 2007]
- 0.00014 mM for bestatin; Schizosaccharomyces pombe [Herrera-Camacho 2007]
- 0.0002 mM for amastatin; Sus scrofa [Straeter 2004a]
- 0.0002 mM for amastatin (kidney enzyme); Sus scrofa [Straeter 2004b]
- 0.00033 mM for 3-[(1-amino-3-methylbutyl)hydroxyphosphinyl]-propionic acid (pH 8.4, 25°C); Sus scrofa [Grembecka 2003]
- 0.0008 mM for zofenoprilat (Zn2+-Zn2+-enzyme, versus substrate Leu-Gly); Bos taurus [Cappiello 2006]
- 0.00488 mM for N-[(1-hydroxy-3-methylbutyl)oxyphosphinyl]glycine dilithium salt (pH 8.4, 25°C); Sus scrofa [Grembecka 2003]
- 0.01 mM for 3-amino-1,2,3,4-tetrahydronaphthalene-2-carbohydroxamic acid; Bos taurus [Albrecht 2006]
- 0.0164 mM for Cys-Gly (Mn2+-Zn2+-enzyme, versus substrate Leu-Gly); Bos taurus [Cappiello 2006]
- 0.059 mM for arphamenine A; Leishmania donovani [Morty 2002]
- 0.069 mM for arphamenine A; Leishmania major [Morty 2002]
- 0.07 mM for arphamenine A; Leishmania amazonensis [Morty 2002]
- 0.102 mM for L-Leucinol; Leishmania major [Morty 2002]
- 0.109 mM for L-Leucinol; Leishmania amazonensis [Morty 2002]
- 0.118 mM for L-Leucinol; Leishmania donovani [Morty 2002]
- 0.12 mM for 1,10-phenanthroline; Morimus funereus [Bozic 2008]
- 0.31 mM for cysteine; Morimus funereus [Bozic 2008]
- 0.65 mM for Leu-Gly (Z2+-Zn2+-enzyme, versus substrate Cys-Gly); Bos taurus [Cappiello 2006]
- 1.1 mM for zofenoprilat (Mn2+-Zn2+-enzyme, with substrate Leu-Gly); Bos taurus [Cappiello 2006]
- 1.3 mM for zofenoprilat (Mn2+-Zn2+-enzyme, with substrate Cys-Gly); Bos taurus [Cappiello 2006]

IC50:
- 0.0000005 mM for bestatin; Bos taurus [Albrecht 2006]
- 0.000237 mM for N-[3-amino-4-(L-norleucylamino)benzoyl]-L-tryptophan (pH and temperature not specified in the publication); Homo sapiens [Papakyriakou 2015]
- 0.000518 mM for methyl N-[4-amino-3-(L-arginylamino)benzoyl]-D-tyrosinate (pH and temperature not specified in the publication); Homo sapiens [Papakyriakou 2015]
- 0.000589 mM for N-[4-amino-3-(L-arginylamino)benzoyl]-L-tryptophan (pH and temperature not specified in the publication); Homo sapiens [Papakyriakou 2015]
- 0.000709 mM for benzyl N-[3-amino-4-(L-norleucylamino)benzoyl]-L-tryptophanate (pH and temperature not specified in the publication); Homo sapiens [Papakyriakou 2015]
- 0.000755 mM for methyl N-[3-amino-4-(L-norleucylamino)benzoyl]-L-tyrosinate (pH and temperature not specified in the publication); Homo sapiens [Papakyriakou 2015]
- 0.00098 mM for benzyl N-[4-amino-3-(L-norleucylamino)benzoyl]-L-tryptophanate (pH and temperature not specified in the publication); Homo sapiens [Papakyriakou 2015]
- 0.0011 mM for benzyl N-[3-amino-4-[(O-benzyl-L-tyrosyl)amino]benzoyl]-L-tryptophanate (pH and temperature not specified in the publication); Homo sapiens [Papakyriakou 2015]
- 0.0011 mM for methyl 3-amino-4-(L-norleucylamino)benzoate (pH and temperature not specified in the publication); Homo sapiens [Papakyriakou 2015]
- 0.0011 mM for N-[3-amino-4-(L-arginylamino)benzoyl]-L-tryptophan (pH and temperature not specified in the publication); Homo sapiens [Papakyriakou 2015]
- 0.0012 mM for N-[4-amino-3-(L-arginylamino)benzoyl]-L-tryptophan (pH and temperature not specified in the publication); Homo sapiens [Papakyriakou 2015]
- 0.0014 mM for methyl N-[3-amino-4-(L-arginylamino)benzoyl]-L-tyrosinate (pH and temperature not specified in the publication); Homo sapiens [Papakyriakou 2015]
- 0.00144 mM for bestatin (in 25 mM sodium phosphate buffer (pH 7.0) containing 1 mM dithiothreitol and 0.02% NaN3, at 37°C); Pagrus major [Wu 2008]
- 0.0016 mM for benzyl N-[4-amino-3-(L-norleucylamino)benzoyl]-L-tryptophanate (pH and temperature not specified in the publication); Homo sapiens [Papakyriakou 2015]
- 0.0019 mM for N-(3,4-diaminobenzoyl)-L-tryptophan (pH and temperature not specified in the publication); Homo sapiens [Papakyriakou 2015]
- 0.002 mM for methyl N2-(4-amino-3-[[(2S)-2-amino-4-phenylbutanoyl]amino]benzoyl)-L-lysinate (pH and temperature not specified in the publication); Homo sapiens [Papakyriakou 2015]
- 0.0021 mM for N2-[4-amino-3-(L-leucylamino)benzoyl]-L-lysine (pH and temperature not specified in the publication); Homo sapiens [Papakyriakou 2015]
- 0.0025 mM for benzyl N-[3-amino-4-(L-norleucylamino)benzoyl]-L-tryptophanate (pH and temperature not specified in the publication); Homo sapiens [Papakyriakou 2015]
- 0.0025 mM for methyl 3-amino-4-(L-arginylamino)benzoate (pH and temperature not specified in the publication); Homo sapiens [Papakyriakou 2015]
- 0.0025 mM for methyl N2-[4-amino-3-(L-norleucylamino)benzoyl]-D-argininate (pH and temperature not specified in the publication); Homo sapiens [Papakyriakou 2015]
- 0.0026 mM for methyl N-[3-amino-4-(L-arginylamino)benzoyl]-L-tyrosinate (pH and temperature not specified in the publication); Homo sapiens [Papakyriakou 2015]
- 0.0026 mM for N2-[4-amino-3-(L-phenylalanylamino)benzoyl]-L-lysine (pH and temperature not specified in the publication); Homo sapiens [Papakyriakou 2015]
- 0.0028 mM for N-[3-amino-4-(L-norleucylamino)benzoyl]-L-tryptophan (pH and temperature not specified in the publication); Homo sapiens [Papakyriakou 2015]
- 0.0032 mM for 4-amino-3-(L-tyrosylamino)benzoic acid (pH and temperature not specified in the publication); Homo sapiens [Papakyriakou 2015]
- 0.0036 mM for N-[4-amino-3-(L-norleucylamino)benzoyl]-L-tryptophan (pH and temperature not specified in the publication); Homo sapiens [Papakyriakou 2015]
- 0.0037 mM for methyl 4-amino-3-(L-arginylamino)benzoate (pH and temperature not specified in the publication); Homo sapiens [Papakyriakou 2015]
- 0.0038 mM for N-[3-amino-4-(L-arginylamino)benzoyl]-L-tryptophan (pH and temperature not specified in the publication); Homo sapiens [Papakyriakou 2015]
- 0.0038 mM for N-[4-amino-3-(L-norleucylamino)benzoyl]-L-tryptophan (pH and temperature not specified in the publication); Homo sapiens [Papakyriakou 2015]
- 0.00441 mM for bestatin (substrate 4-[(E)-2-[4-cyano-5-(dicyanomethylidene)-2,2-dimethyl-2,5-dihydrofuran-3-yl]ethenyl]phenyl L-leucinate, pH 7.4, 25°C); Sus scrofa [Yoon 2011]
- 0.0045 mM for N2-[4-amino-3-(L-tyrosylamino)benzoyl]-L-lysine (pH and temperature not specified in the publication); Homo sapiens [Papakyriakou 2015]
- 0.0048 mM for methyl N2-(4-amino-3-[[(2S)-2-amino-4-(4-hydroxyphenyl)butanoyl]amino]benzoyl)-L-lysinate (pH and temperature not specified in the publication); Homo sapiens [Papakyriakou 2015]
- 0.0048 mM for N-[3-amino-4-(L-tyrosylamino)benzoyl]-L-tryptophan (pH and temperature not specified in the publication); Homo sapiens [Papakyriakou 2015]
- 0.005 mM for N-[4-amino-3-(L-arginylamino)benzoyl]-L-valine (pH and temperature not specified in the publication); Homo sapiens [Papakyriakou 2015]
- 0.0055 mM for methyl N-(3-amino-4-[[(2S)-2-amino-4-phenylbutanoyl]amino]benzoyl)-L-tyrosinate (pH and temperature not specified in the publication); Homo sapiens [Papakyriakou 2015]
- 0.0062 mM for benzyl N-[3-amino-4-(L-norleucylamino)benzoyl]-L-valinate (pH and temperature not specified in the publication); Homo sapiens [Papakyriakou 2015]
- 0.0064 mM for methyl N-[4-amino-3-(D-norleucylamino)benzoyl]-D-tyrosinate (pH and temperature not specified in the publication); Homo sapiens [Papakyriakou 2015]
- 0.0068 mM for N2-[4-amino-3-(L-leucylamino)benzoyl]-L-lysine (pH and temperature not specified in the publication); Homo sapiens [Papakyriakou 2015]
- 0.007 mM for bestatin (pH 8.0, 31°C, versus substrate L-leucine-4-nitroanilide); Sus scrofa [Huang 2009]
- 0.007 mM for bestatin (substrate N-(6-methoxy-2-methylpyridin-3-yl),(S)-2-amino-4-methylpentanamide, pH not specified in the publication, temperature not specified in the publication); Sus scrofa [Yoon 2011]
- 0.0077 mM for methyl N-(4-amino-3-[[(2S)-2-amino-4-phenylbutanoyl]amino]benzoyl)-L-tyrosinate (pH and temperature not specified in the publication); Homo sapiens [Papakyriakou 2015]
- 0.008 mM for N-(3-amino-4-[[(2S)-2-amino-4-(4-hydroxyphenyl)butanoyl]amino]benzoyl)-L-tryptophan (pH and temperature not specified in the publication); Homo sapiens [Papakyriakou 2015]
- 0.008 mM for nitrobestatin (inhibitory activity against recombinant enzyme); Plasmodium falciparum [Stack 2007]

References:
[Ogata 1996] Ogata, K.; Ohno, R.; Morioka, S.; Terao, K. Further study on association of 5SrRNA-L5 protein complex and methionyl-tRNA to methionyl-tRNA synthetase in the macromolecular aminoacyl-tRNA synthetase complex (1996), J. Biochem., 120, 869-880.
[Delange 1971] Delange, R.J.; Smith, E.L. Leucine aminopeptidase and other N-terminal exopeptidases (1971), The Enzymes, 2nd Ed. (Boyer, P. D. , Lardy, H. , Myrbäck, K. , eds. ), 3, 81-118.
[Appel 1974] Appel, W. Aminopeptidasen und Aminosaeurearylamidasen (1974), Methods Enzym. Anal. , 3rd Ed. (Bergmeyer, H. U. , ed. ), 1, 987-1015.
[Ichishima 1989] Ichishima, E.; Yamagata, Y.; Chiba, H.; Sawaguchi, K.; Tanaka, T. Soluble and bound forms of aminopeptidase in hen's egg yolk (1989), Agric. Biol. Chem., 53, 1867-1872.
[Lauffart 1988] Lauffart, B.; McDermott, J.; Gibson, A.; Mantle, D. Purification and characterization of leucine aminopeptidase from human cerebral cortex (1988), Biochem. Soc. Trans., 16, 850-851.
[Kohno 1986] Kohno, H.; Kanda, S.; Kanno, T. Immunoaffininty purification and characterization of leucine aminopeptidase from human liver (1986), J. Biol. Chem., 61, 10744-10748.
[Vitale 1986] Vitale, L.; Renko, M.; Lenarcic, B.; Turk, V.; Pokorny, M. Streptomyces rimosus extracellular proteases (1986), Appl. Microbiol. Biotechnol., 23, 449-455.
[Andersson 1985] Andersson, L.; MacNeela, J.; Wolfenden, R. Use of secondary isotope effects and varying pH to investigate the mode of binding of inhibitory aldehydes by leucine aminopeptidase (1985), Biochemistry, 24, 330-333.
[Machuga 1984] Machuga, E.J.; Ives, D.H. Isolation and characterization of an aminopeptidase from Lactobacillus acidophilus (1984), Biochim. Biophys. Acta, 789, 26-36.
[Taylor 1982] Taylor, A.; Sawan, S.; James, T.L. Structural aspects of the inhibitor complex formed by N-(leucyl)-o-aminobenzenesulfonate and manganese with Zn2+-Mn2+ leucine aminopeptidase (EC 3.4.11.1) (1982), J. Biol. Chem., 257, 11571-11576.
[Taylor 1981] Taylor, A.; Tisdell, F.E.; Carpenter, F.H. Leucine aminopeptidase (bovine lense): Synthesis and kinetic properties of ortho-, meta-, and para-substituted leucyl-anilides (1981), Arch. Biochem. Biophys., 210, 90-97.
[Ledeme 1981] Ledeme, N.; Hennon, G.; Vincent-Fiquet, O.; Plaquet, R. Purification and enzymatic properties of an L-leucine aminopeptidase from swine liver (1981), Biochim. Biophys. Acta, 660, 262-270.
[Nakadai 1973a] Nakadai, T.; Nasuno, S.; Iguchi, N. Purification and properties of leucine aminopeptidase I from Aspergillus oryzae (1973), Agric. Biol. Chem., 37, 757-765.
[Nakadai 1973b] Nakadai, T.; Nasuno, S.; Iguchi, N. Purification and properties of leucine aminopeptidase II from Aspergillus oryzae (1973), Agric. Biol. Chem., 37, 767-774.
[Stuart 1996] Stuart, D.D.; Doughty, M.J. In vitro UVB irradiation of bovine crystalline lens causes cell damage and reduction in leucine aminopeptidase activity in lens epithelium (1996), J. Photochem. Photobiol. B, Biol., 32, 81-87.
[Nakadai 1973c] Nakadai, T.; Nasuno, S.; Iguchi, N. Purification and properties of aminopeptidase III from Aspergillus oryzae (1973), Agric. Biol. Chem., 37, 775-782.
[Nakadai 1977] Nakadai, S.; Nasuno, S. Purification and properties of leucine aminopeptidase IV from Aspergillus oryzae (1977), Agric. Biol. Chem., 41, 1657-1666.
[Hanson 1976] Hanson, H.; Frohne, M. Crystalline leucine aminopeptidase from lens (1976), Methods Enzymol., 45, 504-521.
[Light 1972] Light, A. Leucine aminopeptidase in sequence determination of peptides (1972), Methods Enzymol., 25B, 253-262.
[Gu 1999] Gu, Y.Q.; Holzer, F.M.; Walling, L. Overexpression, purification and biochemical characterization of the wound-induced leucine aminopeptidase of tomato (1999), Eur. J. Biochem., 263, 726-735.
[Sankievicz 1999] Sankievicz, D.; Colepicolo, P. A new member of the leucyl aminopeptidase family purified and identified from a marine unicellular algae (1999), Biochem. Biophys. Res. Commun., 262, 557-561.
[Kumagai 1991] Kumagai, Y.; Watanabe, Y.; Fujimoto, Y. Purification and characterization of leucine-specific aminopeptidase from the soluble fraction of human placenta (1991), Biochem. Med. Metab. Biol., 46, 110-118.
[Xu 1990] Xu, Y.Z.; Shawar, S.M.; Dresden, M.H. Schistosoma mansoni: Purification and characterization of a membrane-associated leucine aminopeptidase (1990), Exp. Parasitol., 70, 124-133.
[Acosta 1998] Acosta, D.; Goni, F.; Carmona, C. Characterization and partial purification of a leucine aminopeptidase from Fasciola hepatica (1998), J. Parasitol., 84, 1-7.
[Lee 1998] Lee, G.D.; Chun, S.S.; Kho, Y.H.; Chun, H.K. Purification and properties of an extracellular leucine aminopeptidase from the Bacillus sp. N2 (1998), J. Appl. Microbiol., 84, 561-566.
[Gibson 1991] Gibson, A.M.; Biggins, J.A.; Lauffart, B.; Mantle, D.; McDermott, J.R. Human brain leucyl aminopeptidase: Isolation, characterization and specificity against some neuropeptide (1991), Neuropeptides, 19, 163-168.
[Jösch 2003] Jösch, C.; Klotz, L.O.; Sies, H. Identification of cytosolic leucyl aminopeptidase (EC 3.4.11.1) as the major cysteinylglycine-hydrolysing activity in rat liver (2003), Biol. Chem., 384, 213-218.
[Hattori 2000] Hattori, A.; Kitatani, K.; Matsumoto, H.; Miyazawa, S.; Rogi, T.; Tsuruoka, N.; Mizutani, S.; Natori, Y.; Tsujimoto, M. Characterization of recombinant human adipocyte-derived leucine aminopeptidase expressed in chinese hamster ovary cells (2000), J. Biochem., 128, 755-762.
[Morty 2002] Morty, R.E.; Morehead, J. Cloning and characterization of a leucyl aminopeptidase from three pathogenic Leishmania species (2002), J. Biol. Chem., 29, 26057-26065.
[Grembecka 2003] Grembecka, J.; Mucha, A.; Cierpicki, T.; Kafarski, P. The most potent organophosphorus inhibitors of leucine aminopeptidase. Structure-based design, chemistry, and activity (2003), J. Med. Chem., 46, 2641-2655.
[Cappiello 2006] Cappiello, M.; Alterio, V.; Amodeo, P.; Del Corso, A.; Scaloni, A.; Pedone, C.; Moschini, R.; De Donatis, G.M.; De Simone, G.; Mura, U. Metal ion substitution in the catalytic site greatly affects the binding of sulfhydryl-containing compounds to leucyl aminopeptidase (2006), Biochemistry, 45, 3226-3234.
[Arima 2000] Arima, K.; Uchikoba, T.; Shimada, M.; Yonezawa, H.; Kaneda, M. Purification and some properties of an aminopeptidase from the seeds of Cannabis sativa (2000), Biosci. Biotechnol. Biochem., 64, 1055-1057.
[Straeter 2004a] Straeter, N.; Lipscomb, W.N. Leucine aminopeptidase (2004), Handbook of Metalloproteins (Messerschmidt, A. ; Huber R. Wieghardt, K. ; Poulos, T. , eds. ) Wiley, 3, 199-207.
[Straeter 2004b] Straeter, N.; Lipscomb, W.N. Leucyl aminopeptidase (animal) (2004), Handbook of Proteolytic Enzymes (2nd Edition), 1, 896-901.
[Walling 2004] Walling, L.L. Leucyl aminopeptidase (plant) (2004), Handbook of Proteolytic Enzymes (2nd Edition), 1, 901-905.
[Cahan 2001] Cahan, R.; Axelrad, I.; Safrin, M.; Ohmann, D.E.; Kessler, E. A secreted aminopeptidase of Pseudomonas aeruginosa (2001), J. Biol. Chem., 276, 43645-43652.
[Millership 2002] Millership, J.J.; Chappell, C.; Okhuysen, P.C.; Snowden, K.F. Characterization of aminopeptidase activity from three species of microsporidia: Encephalitozoon cuniculi, Encephalitozoon hellem, and Vittaforma corneae (2002), J. Parasitol., 88, 843-848.
[Nampoothiri 2005] Nampoothiri, K.M.; Nagy, V.; Kovacs, K.; Szakacs, G.; Pandey, A. L-Leucine aminopeptidase production by filamentous Aspergillus fungi (2005), Lett. Appl. Microbiol., 41, 498-504.
[Pokharel 2008] Pokharel, D.R.; Rathaur, S. Purification and characterization of a leucine aminopeptidase from the bovine filarial parasite Setaria cervi (2008), Acta Trop., 106, 1-8.
[Albrecht 2006] Albrecht, S.; Defoin, A.; Salomon, E.; Tarnus, C.; Wetterholm, A.; Haeggstroem, J.Z. Synthesis and structure activity relationships of novel non-peptidic metallo-aminopeptidase inhibitors (2006), Bioorg. Med. Chem., 14, 7241-7257.
[Bozic 2008] Bozic, N.; Ivanovic, J.; Nenadovic, V.; Bergstroem, J.; Larsson, T.; Vujcic, Z. Purification and properties of major midgut leucyl aminopeptidase of Morimus funereus (Coleoptera, Cerambycidae) larvae (2008), Comp. Biochem. Physiol. B, 149, 454-462.
[Herrera-Camacho 2007] Herrera-Camacho, I.; Rosas-Murrieta, N.H.; Rojo-Dominguez, A.; Millan, L.; Reyes-Leyva, J.; Santos-Lopez, G.; Suarez-Rendueles, P. Biochemical characterization and structural prediction of a novel cytosolic leucyl aminopeptidase of the M17 family from Schizosaccharomyces pombe (2007), FEBS J., 274, 6228-6240.
[Kraft 2006] Kraft, M.; Schleberger, C.; Weckesser, J.; Schulz, G.E. Binding structure of the leucine aminopeptidase inhibitor microginin FR1 (2006), FEBS Lett., 580, 6943-6947.
[Abe 2006] Abe, M.; Sato, Y. Puromycin insensitive leucyl-specific aminopeptidase (PILSAP) is required for the development of vascular as well as hematopoietic system in embryoid bodies (2006), Genes Cells, 11, 719-729.
[Stack 2007] Stack, C.M.; Lowther, J.; Cunningham, E.; Donnelly, S.; Gardiner, D.L.; Trenholme, K.R.; Skinner-Adams, T.S.; Teuscher, F.; Grembecka, J.; Mucha, A.; Kafarski, P.; Lua, L.; Bell, A.; Dalton, J.P. Characterization of the Plasmodium falciparum M17 leucyl aminopeptidase. A protease involved in amino acid regulation with potential for antimalarial drug development (2007), J. Biol. Chem., 282, 2069-2080.
[Skinner-Adams 2007] Skinner-Adams, T.S.; Lowther, J.; Teuscher, F.; Stack, C.M.; Grembecka, J.; Mucha, A.; Kafarski, P.; Trenholme, K.R.; Dalton, J.P.; Gardiner, D.L. Identification of phosphinate dipeptide analog inhibitors directed against the Plasmodium falciparum M17 leucine aminopeptidase as lead antimalarial compounds (2007), J. Med. Chem., 50, 6024-6031.
[Wu 2008] Wu, G.P.; Cao, M.J.; Chen, Y.; Liu, B.X.; Su, W.J. Leucine aminopeptidase from red sea bream (Pagrus major) skeletal muscle: purification, characterization, cellular location, and tissue distribution (2008), J. Agric. Food Chem., 56, 9653-9660.
[Song 2008] Song, S.M.; Park, J.H.; Kim, J.; Kim, S.I.; Hong, Y.C.; Kong, H.H.; Chung, D.I. Identification and characterization of Paragonimus westermani leucine aminopeptidase (2008), Parasitol. Int., 57, 334-341.
[Lutfullah 2009] Lutfullah, G.; Azhar, N.; Amin, F.; Khan, Z.; Azim, M.K.; Shouqat, K.; Noor, S.; Ali, R. Structural bioinformatics of Vibrio cholerae aminopeptidase A (PepA) monomer (2009), Protein Pept. Lett., 16, 36-45.
[Huang 2009] Huang, H.; Tanaka, H.; Hammock, B.D.; Morisseau, C. Novel and highly sensitive fluorescent assay for leucine aminopeptidases (2009), Anal. Biochem., 391, 11-16.
[Lin 2010] Lin, S.; Chen, L.; Wen, C.; Chu, W. Extracellular leucine aminopeptidase produced by Aspergillus oryzae LL1 and LL2 (2010), Afr. J. Microbiol. Res., 4, 158-168.
[Yoon 2011] Yoon, H.Y.; Shim, S.H.; Baek, L.J.; Hong, J.I. Small-molecule probe using dual signals to monitor leucine aminopeptidase activity (2011), Bioorg. Med. Chem. Lett., 21, 2403-2405.
[Ye 2011] Ye, X.; Ng, T. Purification and characterisation of a leucine aminopeptidase from Lactococcus lactis subsp. lactis cultured in skim milk (2011), Int. Dairy J., 21, 501-503.
[Chen 2011] Chen, S.; Cao, M.; Su, W.; Wu, G. Purification and characterization of a novel leucine aminopeptidase from the earthworm Eisenia foetida (2011), Process Biochem., 46, 1641-1648.
[Dura 2005] Dura, M.A.; Receveur-Brechot, V.; Andrieu, J.P.; Ebel, C.; Schoehn, G.; Roussel, A.; Franzetti, B. Characterization of a TET-like aminopeptidase complex from the hyperthermophilic archaeon Pyrococcus horikoshii (2005), Biochemistry, 44, 3477-3486.
[Liew 2013] Liew, S.M.; Tay, S.T.; Puthucheary, S.D. Enzymatic and molecular characterisation of leucine aminopeptidase of Burkholderia pseudomallei (2013), BMC Microbiol., 13, 110.
[Papakyriakou 2015] Papakyriakou, A.; Zervoudi, E.; Tsoukalidou, S.; Mauvais, F.X.; Sfyroera, G.; Mastellos, D.C.; van Endert, P.; Theodorakis, E.A.; Vourloumis, D.; Stratikos, E. 3,4-diaminobenzoic acid derivatives as inhibitors of the oxytocinase subfamily of m1 aminopeptidases with immune-regulating properties (2015), J. Med. Chem., 58, 1524-1543.
[Ratnayake 2003] Ratnayake, S.; Selvarkumar, P.; Hayashi, K. A putative proline iminopeptidase of Thermotoga maritima is a leucine aminopeptidase with lysine-p-nitroanilide hydrolyzing activity (2003), Enzyme Microb. Technol., 32, 414-421 .
[Park 2014] Park, H.; Shim, J.S.; Kim, B.S.; Jung, H.J.; Huh, T.L.; Kwon, H.J. Purpurin inhibits adipocyte-derived leucine aminopeptidase and angiogenesis in a zebrafish model (2014), Biochem. Biophys. Res. Commun., 450, 561-567 .
[Rout 2016] Rout, S.; Mahapatra, R.K. In silico screening of novel inhibitors of M17 leucine amino peptidase (LAP) of Plasmodium vivax as therapeutic candidate (2016), Biomed. Pharmacother., 82, 192-201 .
[Zhang 2018a] Zhang, H.; Wang, H.; Liu, R.; Wang, L.; Song, L. Cloning and characterization of a leucine aminopeptidase from Pseudoalteromonas telluritireducens DSM 16098, a strain isolated from hydrothermal vents fluid (2018), Deep-Sea Res. Part I: Oceanogr. Res. Pap., 138, 114-121 .
[Wu 2019] Wu, H.; Jiang, W.; Li, B.; Yang, H.; Zhao, X.; Zhang, H.; Wang, S.; Peng, L.; Wang, L.; Wang, X.; Dai, G.; Fang, C. A new method to evaluate the enzyme-suppressing activity of a leucine aminopeptidase 3 inhibitor (2019), Drug Discov. Ther., 13, 17-21 .
[Xi 2015] Xi, H.; Tian, Y.; Zhou, N.; Zhou, Z.; Shen, W. Characterization of an N-glycosylated Bacillus subtilis leucine aminopeptidase expressed in Pichia pastoris (2015), J. Basic Microbiol., 55, 236-246 .
[Maggioli 2018] Maggioli, G.; Rinaldi, G.; Giaudrone, I.; Berasain, P.; Tort, J.F.; Brindley, P.J.; Carmona, C. Expression, purification and characterization of two leucine aminopeptidases of the blood fluke, Schistosoma mansoni (2018), Mol. Biochem. Parasitol., 219, 17-23 .
[Lee 2015] Lee, Y.R.; Na, B.K.; Moon, E.K.; Song, S.M.; Joo, S.Y.; Kong, H.H.; Goo, Y.K.; Chung, D.I.; Hong, Y. Essential role for an M17 leucine aminopeptidase in encystation of Acanthamoeba castellanii (2015), PLoS ONE, 10, e0129884 .